Pathway figure: OA in rheumatoid arthritis
Paper: Oxidative stress mediated oleanolic acid therapeutic potential in rheumatoid arthritis: focus on the mechanisms. Xinyu Lai, et al. Front Pharmacol. 2026 Apr 30;17(NA). PMC13171822, F3
Automatic matches of the figure's words to Homo sapiens gene names (unchecked): AGER, MOK, TNF, HMOX1, NFKB1, CHUK, IKBKB, IKBKG, IKBKE, TBK1, NQO1, IL6, SOD1, SOD2, SOD3, GCLC, GCA, GMCL1, GMCL2, GABPA, NFE2L2

Caption: The role of OA in rheumatoid arthritis. OA can inhibit the activation of RAGE, NOX, and NF-κB pathways, promote the Nrf2 signaling pathway. By altering the expression of these signaling pathways, OA can inhibit oxidative stress in many ways, thereby alleviating rheumatoid arthritis
